Deleted entry
EC 3.4.22.13
Class: Hydrolases > Acting on peptide bonds (peptidases) > Cysteine endopeptidases

[Comment]
  Deleted entry: staphylococcal cysteine proteinase

[History]
  EC 3.4.22.13 created 1978, modified 1981, deleted 1992
